# mitogen-activated protein kinase kinase 2
KEGG ortholog K04369
Symbol: MAP2K2, MEK2
EC: 2.7.12.2

Pathways:
EGFR tyrosine kinase inhibitor resistance (map01521)
Endocrine resistance (map01522)
MAPK signaling pathway (map04010)
ErbB signaling pathway (map04012)
Ras signaling pathway (map04014)
Rap1 signaling pathway (map04015)
cGMP-PKG signaling pathway (map04022)
cAMP signaling pathway (map04024)
HIF-1 signaling pathway (map04066)
FoxO signaling pathway (map04068)
Sphingolipid signaling pathway (map04071)
Phospholipase D signaling pathway (map04072)
Autophagy - animal (map04140)
Efferocytosis (map04148)
mTOR signaling pathway (map04150)
PI3K-Akt signaling pathway (map04151)
Apoptosis (map04210)
Cellular senescence (map04218)
Vascular smooth muscle contraction (map04270)
VEGF signaling pathway (map04370)
Apelin signaling pathway (map04371)
IgSF CAM signaling (map04517)
Cadherin signaling (map04519)
Gap junction (map04540)
Signaling pathways regulating pluripotency of stem cells (map04550)
Neutrophil extracellular trap formation (map04613)
Toll-like receptor signaling pathway (map04620)
Natural killer cell mediated cytotoxicity (map04650)
T cell receptor signaling pathway (map04660)
B cell receptor signaling pathway (map04662)
Fc epsilon RI signaling pathway (map04664)
Long-term potentiation (map04720)
Neurotrophin signaling pathway (map04722)
Long-term depression (map04730)
Regulation of actin cytoskeleton (map04810)
map04900 (map04900)
Insulin signaling pathway (map04910)
GnRH signaling pathway (map04912)
Estrogen signaling pathway (map04915)
Melanogenesis (map04916)
Prolactin signaling pathway (map04917)
Thyroid hormone signaling pathway (map04919)
Oxytocin signaling pathway (map04921)
Relaxin signaling pathway (map04926)
GnRH secretion (map04929)
Cushing syndrome (map04934)
Growth hormone synthesis, secretion and action (map04935)
Alzheimer disease (map05010)
Pathways of neurodegeneration - multiple diseases (map05022)
Salmonella infection (map05132)
Yersinia infection (map05135)
Hepatitis C (map05160)
Hepatitis B (map05161)
Human cytomegalovirus infection (map05163)
Influenza A (map05164)
Human papillomavirus infection (map05165)
Human T-cell leukemia virus 1 infection (map05166)
Kaposi sarcoma-associated herpesvirus infection (map05167)
Human immunodeficiency virus 1 infection (map05170)
Pathways in cancer (map05200)
Proteoglycans in cancer (map05205)
MicroRNAs in cancer (map05206)
Chemical carcinogenesis - receptor activation (map05207)
Chemical carcinogenesis - reactive oxygen species (map05208)
Colorectal cancer (map05210)
Renal cell carcinoma (map05211)
Endometrial cancer (map05213)
Glioma (map05214)
Prostate cancer (map05215)
Thyroid cancer (map05216)
Melanoma (map05218)
Bladder cancer (map05219)
Chronic myeloid leukemia (map05220)
Acute myeloid leukemia (map05221)
Non-small cell lung cancer (map05223)
Breast cancer (map05224)
Hepatocellular carcinoma (map05225)
Gastric cancer (map05226)
Central carbon metabolism in cancer (map05230)
Choline metabolism in cancer (map05231)
PD-L1 expression and PD-1 checkpoint pathway in cancer (map05235)

Diseases:
Noonan syndrome and related disorders (H00523)
Cardiofaciocutaneous syndrome (H01745)
Erdheim-Chester disease (H02425)

Functional classification:
KEGG Orthology (KO) > Brite Hierarchies > Protein families: metabolism > Protein kinases
Enzymes > 2. Transferases > 2.7  Transferring phosphorus-containing groups > 2.7.12  Dual-specificity kinases (those acting on Ser/Thr and Tyr residues) > 2.7.12.2  mitogen-activated protein kinase kinase
Protein kinases > Serine/threonine kinases: STE group > STE7 family

Genes in model organisms:
Homo sapiens (human): MAP2K2
Mus musculus (house mouse): Map2k2
Rattus norvegicus (rat): Map2k2
Danio rerio (zebrafish): map2k2b, map2k2a

Cross-references:
GO: 0004708

References:
Brott BK et al. MEK2 is a kinase related to MEK1 and is differentially expressed in murine tissues. Cell Growth Differ 4:921-9 (1993) PMID:8297798
